Organism: Bos taurus
Source: miRTarBase
Content: experimentally tested microRNA to target interactions; genes are those of the organism named

Repressed targets with strong evidence (1):
- ZNF423 (zinc finger protein 423): Luciferase reporter assay, qRT-PCR, Western blot; PMID 28255176

microRNA: bta-miR-23a
